Phospholipid metabolism in Exiguobacterium artemiae (strain DSM 17290 / CCUG 55495 / CIP 109462 / JCM 13490 / 255-15) (Exiguobacterium sibiricum)

Class: Lipid metabolism

Member: Phosphate acyltransferase, gene plsX (Exig_1910), UniProt B1YIN6, EC 2.3.1.274
  a fatty acyl-[ACP] + phosphate = an acyl phosphate + holo-[ACP] [RHEA:42292]
  Location: Cytoplasm
  Evidence for the pathway: by sequence model
Member: Glycerol-3-phosphate acyltransferase, gene plsY (Exig_1149), UniProt B1YEC6, EC 2.3.1.275
  an acyl phosphate + sn-glycerol 3-phosphate = a 1-acyl-sn-glycero-3-phosphate + phosphate [RHEA:34075]
  Location: Cell membrane; Multi-pass membrane protein
  Function: Catalyzes the transfer of an acyl group from acyl-phosphate (acyl-PO(4)) to glycerol-3-phosphate (G3P) to form lysophosphatidic acid (LPA). This enzyme utilizes acyl-phosphate as fatty acyl donor, but not acyl-CoA or acyl-ACP.
  Evidence for the pathway: by sequence model
